# HrcA regulon

Organism: Lactobacillus rhamnosus GG
Source: RegPrecise 3
Regulator type: Transcription factor
Regulation mode: repressor
Size: 9 genes in 5 operons
Method: comparative genomics reconstruction; positions are relative to the first gene's start codon

Regulated operons:
- hsp. Site: TTAGCACTCTAACATGACGAGTGCTAA at -97 (score 7.1). Genes: hsp (LGG_02804): Small heat shock protein.
- clpP. Site: TTAGCACTGTACTTTAAAGAGTGCTAA at -54 (score 7). Genes: clpP (LGG_00931): ATP-dependent Clp protease proteolytic subunit (EC 3.4.21.92).
- groS-groL. Site: TTAGCACTTAGACACAACGAGTGCTAA at -56 (score 6.6). Genes: groS (LGG_02240): Heat shock protein 60 family co-chaperone GroES; groL (LGG_02239): Heat shock protein 60 family chaperone GroEL.
- hrcA-grpE-dnaK-dnaJ. Site: TTAGCACTCGTGTAAAACGAGTGCTAA at -42 (score 7.6). Genes: hrcA (LGG_01606): Heat shock response transcriptional regulator HrcA, HrcA family; grpE (LGG_01605): Heat shock protein GrpE; dnaK (LGG_01604): Chaperone protein DnaK; dnaJ (LGG_01603): Chaperone protein DnaJ.
- clpL. Site: TTAGCACTCTTGCGGTTAGAGTGCTTG at -128 (score 6.2). Genes: clpL (LGG_01823): ATP-dependent Clp protease, ATP-binding subunit.

Biological process: Heat shock response
Effector: Heat shock
Regulator family: HrcA
Regulator locus tag: LGG_01606
Regulog: HrcA - Lactobacillaceae
